ACADM (Homo sapiens): relations recorded in PathBank
Pathway Commons derived these pairs by rule from the database's reactions. Any PMIDs belong to those reactions, and may not test the pair.

ACADM catalyses a step that follows the step catalysed by MECR.
ACADM catalyses a step that precedes the step catalysed by MECR [PMID 3597357, 12654921, 13295225, 18479707].